Panobinostat (part 5 of 11)
Homo sapiens, Comparative Toxicogenomics Database, MeSH D000077767

- [Cisplatin co-treated with Panobinostat] affects the expression of IL3RA mRNA (PMID 21791302)
- [NOG protein co-treated with Panobinostat co-treated with dorsomorphin co-treated with 4-(5-benzo(1,3)dioxol-5-yl-4-pyridin-2-yl-1H-imidazol-2-yl)benzamide] results in increased expression of INF2 mRNA (PMID 27188386)
- [NOG protein co-treated with Panobinostat co-treated with dorsomorphin co-treated with 4-(5-benzo(1,3)dioxol-5-yl-4-pyridin-2-yl-1H-imidazol-2-yl)benzamide] results in increased expression of INHBE mRNA (PMID 27188386)
- [NOG protein co-treated with Panobinostat co-treated with dorsomorphin co-treated with 4-(5-benzo(1,3)dioxol-5-yl-4-pyridin-2-yl-1H-imidazol-2-yl)benzamide] results in increased expression of INPP4B mRNA (PMID 27188386)
- [NOG protein co-treated with Panobinostat co-treated with dorsomorphin co-treated with 4-(5-benzo(1,3)dioxol-5-yl-4-pyridin-2-yl-1H-imidazol-2-yl)benzamide] results in increased expression of INPP5D mRNA (PMID 27188386)
- [NOG protein co-treated with Panobinostat co-treated with dorsomorphin co-treated with 4-(5-benzo(1,3)dioxol-5-yl-4-pyridin-2-yl-1H-imidazol-2-yl)benzamide] results in increased expression of INSC mRNA (PMID 27188386)
- [NOG protein co-treated with Panobinostat co-treated with dorsomorphin co-treated with 4-(5-benzo(1,3)dioxol-5-yl-4-pyridin-2-yl-1H-imidazol-2-yl)benzamide] results in decreased expression of IPW mRNA (PMID 27188386)
- [NOG protein co-treated with Panobinostat co-treated with dorsomorphin co-treated with 4-(5-benzo(1,3)dioxol-5-yl-4-pyridin-2-yl-1H-imidazol-2-yl)benzamide] results in increased expression of IQGAP1 mRNA (PMID 27188386)
- [NOG protein co-treated with Panobinostat co-treated with dorsomorphin co-treated with 4-(5-benzo(1,3)dioxol-5-yl-4-pyridin-2-yl-1H-imidazol-2-yl)benzamide] results in increased expression of IRF6 mRNA (PMID 27188386)
- [NOG protein co-treated with Panobinostat co-treated with dorsomorphin co-treated with 4-(5-benzo(1,3)dioxol-5-yl-4-pyridin-2-yl-1H-imidazol-2-yl)benzamide] results in increased expression of IRX1 mRNA (PMID 27188386)
- [NOG protein co-treated with Panobinostat co-treated with dorsomorphin co-treated with 4-(5-benzo(1,3)dioxol-5-yl-4-pyridin-2-yl-1H-imidazol-2-yl)benzamide] results in increased expression of IRX2 mRNA (PMID 27188386)
- [NOG protein co-treated with Panobinostat co-treated with dorsomorphin co-treated with 4-(5-benzo(1,3)dioxol-5-yl-4-pyridin-2-yl-1H-imidazol-2-yl)benzamide] results in increased expression of IRX3 mRNA (PMID 27188386)
- [NOG protein co-treated with Panobinostat co-treated with dorsomorphin co-treated with 4-(5-benzo(1,3)dioxol-5-yl-4-pyridin-2-yl-1H-imidazol-2-yl)benzamide] results in increased expression of ISL1 mRNA (PMID 27188386)
- [NOG protein co-treated with Panobinostat co-treated with dorsomorphin co-treated with 4-(5-benzo(1,3)dioxol-5-yl-4-pyridin-2-yl-1H-imidazol-2-yl)benzamide] results in increased expression of ITGA8 mRNA (PMID 27188386)
- [NOG protein co-treated with Panobinostat co-treated with dorsomorphin co-treated with 4-(5-benzo(1,3)dioxol-5-yl-4-pyridin-2-yl-1H-imidazol-2-yl)benzamide] results in increased expression of ITGA9 mRNA (PMID 27188386)
- [NOG protein co-treated with Panobinostat co-treated with dorsomorphin co-treated with 4-(5-benzo(1,3)dioxol-5-yl-4-pyridin-2-yl-1H-imidazol-2-yl)benzamide] results in decreased expression of ITGB5 mRNA (PMID 27188386)
- [NOG protein co-treated with Panobinostat co-treated with dorsomorphin co-treated with 4-(5-benzo(1,3)dioxol-5-yl-4-pyridin-2-yl-1H-imidazol-2-yl)benzamide] results in increased expression of ITIH5 mRNA (PMID 27188386)
- [NOG protein co-treated with Panobinostat co-treated with dorsomorphin co-treated with 4-(5-benzo(1,3)dioxol-5-yl-4-pyridin-2-yl-1H-imidazol-2-yl)benzamide] results in increased expression of ITM2A mRNA (PMID 27188386)
- [NOG protein co-treated with Panobinostat co-treated with dorsomorphin co-treated with 4-(5-benzo(1,3)dioxol-5-yl-4-pyridin-2-yl-1H-imidazol-2-yl)benzamide] results in increased expression of ITPR2 mRNA (PMID 27188386)
- [NOG protein co-treated with Panobinostat co-treated with dorsomorphin co-treated with 4-(5-benzo(1,3)dioxol-5-yl-4-pyridin-2-yl-1H-imidazol-2-yl)benzamide] results in increased expression of JADE2 mRNA (PMID 27188386)
- [NOG protein co-treated with Panobinostat co-treated with dorsomorphin co-treated with 4-(5-benzo(1,3)dioxol-5-yl-4-pyridin-2-yl-1H-imidazol-2-yl)benzamide] results in increased expression of JAZF1 mRNA (PMID 27188386)
- [NOG protein co-treated with Panobinostat co-treated with dorsomorphin co-treated with 4-(5-benzo(1,3)dioxol-5-yl-4-pyridin-2-yl-1H-imidazol-2-yl)benzamide] results in increased expression of JCAD mRNA (PMID 27188386)
- [NOG protein co-treated with Panobinostat co-treated with dorsomorphin co-treated with 4-(5-benzo(1,3)dioxol-5-yl-4-pyridin-2-yl-1H-imidazol-2-yl)benzamide] results in increased expression of JDP2 mRNA (PMID 27188386)
- [NOG protein co-treated with Panobinostat co-treated with dorsomorphin co-treated with 4-(5-benzo(1,3)dioxol-5-yl-4-pyridin-2-yl-1H-imidazol-2-yl)benzamide] results in increased expression of KANK4 mRNA (PMID 27188386)
- [NOG protein co-treated with Panobinostat co-treated with dorsomorphin co-treated with 4-(5-benzo(1,3)dioxol-5-yl-4-pyridin-2-yl-1H-imidazol-2-yl)benzamide] results in decreased expression of KAT2B mRNA (PMID 27188386)
- [NOG protein co-treated with Panobinostat co-treated with dorsomorphin co-treated with 4-(5-benzo(1,3)dioxol-5-yl-4-pyridin-2-yl-1H-imidazol-2-yl)benzamide] results in decreased expression of KAT6A mRNA (PMID 27188386)
- [NOG protein co-treated with Panobinostat co-treated with dorsomorphin co-treated with 4-(5-benzo(1,3)dioxol-5-yl-4-pyridin-2-yl-1H-imidazol-2-yl)benzamide] results in decreased expression of KAT7 mRNA (PMID 27188386)
- [NOG protein co-treated with Panobinostat co-treated with dorsomorphin co-treated with 4-(5-benzo(1,3)dioxol-5-yl-4-pyridin-2-yl-1H-imidazol-2-yl)benzamide] results in decreased expression of KBTBD11 mRNA (PMID 27188386)
- [Cisplatin co-treated with Panobinostat] affects the expression of KCNA7 mRNA (PMID 21791302)
- [NOG protein co-treated with Panobinostat co-treated with dorsomorphin co-treated with 4-(5-benzo(1,3)dioxol-5-yl-4-pyridin-2-yl-1H-imidazol-2-yl)benzamide] results in decreased expression of KCNC1 mRNA (PMID 27188386)
- [NOG protein co-treated with Panobinostat co-treated with dorsomorphin co-treated with 4-(5-benzo(1,3)dioxol-5-yl-4-pyridin-2-yl-1H-imidazol-2-yl)benzamide] results in decreased expression of KCND2 mRNA (PMID 27188386)
- [NOG protein co-treated with Panobinostat co-treated with dorsomorphin co-treated with 4-(5-benzo(1,3)dioxol-5-yl-4-pyridin-2-yl-1H-imidazol-2-yl)benzamide] results in increased expression of KCNG1 mRNA (PMID 27188386)
- [NOG protein co-treated with Panobinostat co-treated with dorsomorphin co-treated with 4-(5-benzo(1,3)dioxol-5-yl-4-pyridin-2-yl-1H-imidazol-2-yl)benzamide] results in decreased expression of KCNH5 mRNA (PMID 27188386)
- [NOG protein co-treated with Panobinostat co-treated with dorsomorphin co-treated with 4-(5-benzo(1,3)dioxol-5-yl-4-pyridin-2-yl-1H-imidazol-2-yl)benzamide] results in decreased expression of KCNJ13 mRNA (PMID 27188386)
- [NOG protein co-treated with Panobinostat co-treated with dorsomorphin co-treated with 4-(5-benzo(1,3)dioxol-5-yl-4-pyridin-2-yl-1H-imidazol-2-yl)benzamide] results in decreased expression of KCNJ3 mRNA (PMID 27188386)
- [NOG protein co-treated with Panobinostat co-treated with dorsomorphin co-treated with 4-(5-benzo(1,3)dioxol-5-yl-4-pyridin-2-yl-1H-imidazol-2-yl)benzamide] results in increased expression of KCNK1 mRNA (PMID 27188386)
- [NOG protein co-treated with Panobinostat co-treated with dorsomorphin co-treated with 4-(5-benzo(1,3)dioxol-5-yl-4-pyridin-2-yl-1H-imidazol-2-yl)benzamide] results in decreased expression of KCNK10 mRNA (PMID 27188386)
- [Cisplatin co-treated with Panobinostat] affects the expression of KCNMB4 mRNA (PMID 21791302)
- [NOG protein co-treated with Panobinostat co-treated with dorsomorphin co-treated with 4-(5-benzo(1,3)dioxol-5-yl-4-pyridin-2-yl-1H-imidazol-2-yl)benzamide] results in decreased expression of KCNN3 mRNA (PMID 27188386)
- [NOG protein co-treated with Panobinostat co-treated with dorsomorphin co-treated with 4-(5-benzo(1,3)dioxol-5-yl-4-pyridin-2-yl-1H-imidazol-2-yl)benzamide] results in increased expression of KCNV1 mRNA (PMID 27188386)
- [NOG protein co-treated with Panobinostat co-treated with dorsomorphin co-treated with 4-(5-benzo(1,3)dioxol-5-yl-4-pyridin-2-yl-1H-imidazol-2-yl)benzamide] results in increased expression of KCTD1 mRNA (PMID 27188386)
- [NOG protein co-treated with Panobinostat co-treated with dorsomorphin co-treated with 4-(5-benzo(1,3)dioxol-5-yl-4-pyridin-2-yl-1H-imidazol-2-yl)benzamide] results in increased expression of KCTD12 mRNA (PMID 27188386)
- [NOG protein co-treated with Panobinostat co-treated with dorsomorphin co-treated with 4-(5-benzo(1,3)dioxol-5-yl-4-pyridin-2-yl-1H-imidazol-2-yl)benzamide] results in increased expression of KDR mRNA (PMID 27188386)
- [NOG protein co-treated with Panobinostat co-treated with dorsomorphin co-treated with 4-(5-benzo(1,3)dioxol-5-yl-4-pyridin-2-yl-1H-imidazol-2-yl)benzamide] results in increased expression of KIAA0040 mRNA (PMID 27188386)
- [NOG protein co-treated with Panobinostat co-treated with dorsomorphin co-treated with 4-(5-benzo(1,3)dioxol-5-yl-4-pyridin-2-yl-1H-imidazol-2-yl)benzamide] results in decreased expression of KIAA1549 mRNA (PMID 27188386)
- [NOG protein co-treated with Panobinostat co-treated with dorsomorphin co-treated with 4-(5-benzo(1,3)dioxol-5-yl-4-pyridin-2-yl-1H-imidazol-2-yl)benzamide] results in increased expression of KIAA1755 mRNA (PMID 27188386)
- [NOG protein co-treated with Panobinostat co-treated with dorsomorphin co-treated with 4-(5-benzo(1,3)dioxol-5-yl-4-pyridin-2-yl-1H-imidazol-2-yl)benzamide] results in decreased expression of KIF28P mRNA (PMID 27188386)
- [Cisplatin co-treated with Panobinostat] affects the expression of KIF5C mRNA (PMID 21791302)
- [NOG protein co-treated with Panobinostat co-treated with dorsomorphin co-treated with 4-(5-benzo(1,3)dioxol-5-yl-4-pyridin-2-yl-1H-imidazol-2-yl)benzamide] results in increased expression of KIFAP3 mRNA (PMID 27188386)
- [NOG protein co-treated with Panobinostat co-treated with dorsomorphin co-treated with 4-(5-benzo(1,3)dioxol-5-yl-4-pyridin-2-yl-1H-imidazol-2-yl)benzamide] results in increased expression of KISS1R mRNA (PMID 27188386)
- [NOG protein co-treated with Panobinostat co-treated with dorsomorphin co-treated with 4-(5-benzo(1,3)dioxol-5-yl-4-pyridin-2-yl-1H-imidazol-2-yl)benzamide] results in increased expression of KIT mRNA (PMID 27188386)
- [NOG protein co-treated with Panobinostat co-treated with dorsomorphin co-treated with 4-(5-benzo(1,3)dioxol-5-yl-4-pyridin-2-yl-1H-imidazol-2-yl)benzamide] results in increased expression of KITLG mRNA (PMID 27188386)
- [NOG protein co-treated with Panobinostat co-treated with dorsomorphin co-treated with 4-(5-benzo(1,3)dioxol-5-yl-4-pyridin-2-yl-1H-imidazol-2-yl)benzamide] results in decreased expression of KIZ mRNA (PMID 27188386)
- [NOG protein co-treated with Panobinostat co-treated with dorsomorphin co-treated with 4-(5-benzo(1,3)dioxol-5-yl-4-pyridin-2-yl-1H-imidazol-2-yl)benzamide] results in increased expression of KLF15 mRNA (PMID 27188386)
- [NOG protein co-treated with Panobinostat co-treated with dorsomorphin co-treated with 4-(5-benzo(1,3)dioxol-5-yl-4-pyridin-2-yl-1H-imidazol-2-yl)benzamide] results in decreased expression of KLF3-AS1 mRNA (PMID 27188386)
- [NOG protein co-treated with Panobinostat co-treated with dorsomorphin co-treated with 4-(5-benzo(1,3)dioxol-5-yl-4-pyridin-2-yl-1H-imidazol-2-yl)benzamide] results in increased expression of KLF4 mRNA (PMID 27188386)
- [NOG protein co-treated with Panobinostat co-treated with dorsomorphin co-treated with 4-(5-benzo(1,3)dioxol-5-yl-4-pyridin-2-yl-1H-imidazol-2-yl)benzamide] results in increased expression of KLF5 mRNA (PMID 27188386)
- [NOG protein co-treated with Panobinostat co-treated with dorsomorphin co-treated with 4-(5-benzo(1,3)dioxol-5-yl-4-pyridin-2-yl-1H-imidazol-2-yl)benzamide] results in increased expression of KLF6 mRNA (PMID 27188386)
- [Cisplatin co-treated with Panobinostat] affects the expression of KLK10 mRNA (PMID 21791302)
- [Cisplatin co-treated with Panobinostat] affects the expression of KLK8 mRNA (PMID 21791302)
- [NOG protein co-treated with Panobinostat co-treated with dorsomorphin co-treated with 4-(5-benzo(1,3)dioxol-5-yl-4-pyridin-2-yl-1H-imidazol-2-yl)benzamide] results in increased expression of KLK8 mRNA (PMID 27188386)
- [NOG protein co-treated with Panobinostat co-treated with dorsomorphin co-treated with 4-(5-benzo(1,3)dioxol-5-yl-4-pyridin-2-yl-1H-imidazol-2-yl)benzamide] results in increased expression of KLRG2 mRNA (PMID 27188386)
- [NOG protein co-treated with Panobinostat co-treated with dorsomorphin co-treated with 4-(5-benzo(1,3)dioxol-5-yl-4-pyridin-2-yl-1H-imidazol-2-yl)benzamide] results in increased expression of KREMEN1 mRNA (PMID 27188386)
- [NOG protein co-treated with Panobinostat co-treated with dorsomorphin co-treated with 4-(5-benzo(1,3)dioxol-5-yl-4-pyridin-2-yl-1H-imidazol-2-yl)benzamide] results in increased expression of KRT18 mRNA (PMID 27188386)
- [NOG protein co-treated with Panobinostat co-treated with dorsomorphin co-treated with 4-(5-benzo(1,3)dioxol-5-yl-4-pyridin-2-yl-1H-imidazol-2-yl)benzamide] results in increased expression of KRT19 mRNA (PMID 27188386)
- [NOG protein co-treated with Panobinostat co-treated with dorsomorphin co-treated with 4-(5-benzo(1,3)dioxol-5-yl-4-pyridin-2-yl-1H-imidazol-2-yl)benzamide] results in increased expression of KRT8 mRNA (PMID 27188386)
- [NOG protein co-treated with Panobinostat co-treated with dorsomorphin co-treated with 4-(5-benzo(1,3)dioxol-5-yl-4-pyridin-2-yl-1H-imidazol-2-yl)benzamide] results in increased expression of L1CAM mRNA (PMID 27188386)
- [NOG protein co-treated with Panobinostat co-treated with dorsomorphin co-treated with 4-(5-benzo(1,3)dioxol-5-yl-4-pyridin-2-yl-1H-imidazol-2-yl)benzamide] results in increased expression of LACC1 mRNA (PMID 27188386)
- [NOG protein co-treated with Panobinostat co-treated with dorsomorphin co-treated with 4-(5-benzo(1,3)dioxol-5-yl-4-pyridin-2-yl-1H-imidazol-2-yl)benzamide] results in increased expression of LACTB mRNA (PMID 27188386)
- [NOG protein co-treated with Panobinostat co-treated with dorsomorphin co-treated with 4-(5-benzo(1,3)dioxol-5-yl-4-pyridin-2-yl-1H-imidazol-2-yl)benzamide] results in increased expression of LAMA2 mRNA (PMID 27188386)
- [NOG protein co-treated with Panobinostat co-treated with dorsomorphin co-treated with 4-(5-benzo(1,3)dioxol-5-yl-4-pyridin-2-yl-1H-imidazol-2-yl)benzamide] results in increased expression of LAMA4 mRNA (PMID 27188386)
- [NOG protein co-treated with Panobinostat co-treated with dorsomorphin co-treated with 4-(5-benzo(1,3)dioxol-5-yl-4-pyridin-2-yl-1H-imidazol-2-yl)benzamide] results in increased expression of LAMC2 mRNA (PMID 27188386)
- [NOG protein co-treated with Panobinostat co-treated with dorsomorphin co-treated with 4-(5-benzo(1,3)dioxol-5-yl-4-pyridin-2-yl-1H-imidazol-2-yl)benzamide] results in increased expression of LAMP2 mRNA (PMID 27188386)
- [NOG protein co-treated with Panobinostat co-treated with dorsomorphin co-treated with 4-(5-benzo(1,3)dioxol-5-yl-4-pyridin-2-yl-1H-imidazol-2-yl)benzamide] results in increased expression of LAYN mRNA (PMID 27188386)
- [NOG protein co-treated with Panobinostat co-treated with dorsomorphin co-treated with 4-(5-benzo(1,3)dioxol-5-yl-4-pyridin-2-yl-1H-imidazol-2-yl)benzamide] results in decreased expression of LCTL mRNA (PMID 27188386)
- [NOG protein co-treated with Panobinostat co-treated with dorsomorphin co-treated with 4-(5-benzo(1,3)dioxol-5-yl-4-pyridin-2-yl-1H-imidazol-2-yl)benzamide] results in increased expression of LDHD mRNA (PMID 27188386)
- [NOG protein co-treated with Panobinostat co-treated with dorsomorphin co-treated with 4-(5-benzo(1,3)dioxol-5-yl-4-pyridin-2-yl-1H-imidazol-2-yl)benzamide] results in decreased expression of LEMD1 mRNA (PMID 27188386)
- [NOG protein co-treated with Panobinostat co-treated with dorsomorphin co-treated with 4-(5-benzo(1,3)dioxol-5-yl-4-pyridin-2-yl-1H-imidazol-2-yl)benzamide] results in increased expression of LGALS1 mRNA (PMID 27188386)
- [NOG protein co-treated with Panobinostat co-treated with dorsomorphin co-treated with 4-(5-benzo(1,3)dioxol-5-yl-4-pyridin-2-yl-1H-imidazol-2-yl)benzamide] results in increased expression of LGALS3 mRNA (PMID 27188386)
- [NOG protein co-treated with Panobinostat co-treated with dorsomorphin co-treated with 4-(5-benzo(1,3)dioxol-5-yl-4-pyridin-2-yl-1H-imidazol-2-yl)benzamide] results in increased expression of LHFPL6 mRNA (PMID 27188386)
- [NOG protein co-treated with Panobinostat co-treated with dorsomorphin co-treated with 4-(5-benzo(1,3)dioxol-5-yl-4-pyridin-2-yl-1H-imidazol-2-yl)benzamide] results in decreased expression of LHX2 mRNA (PMID 27188386)
- [NOG protein co-treated with Panobinostat co-treated with dorsomorphin co-treated with 4-(5-benzo(1,3)dioxol-5-yl-4-pyridin-2-yl-1H-imidazol-2-yl)benzamide] results in increased expression of LHX8 mRNA (PMID 27188386)
- [NOG protein co-treated with Panobinostat co-treated with dorsomorphin co-treated with 4-(5-benzo(1,3)dioxol-5-yl-4-pyridin-2-yl-1H-imidazol-2-yl)benzamide] results in increased expression of LIFR mRNA (PMID 27188386)
- [NOG protein co-treated with Panobinostat co-treated with dorsomorphin co-treated with 4-(5-benzo(1,3)dioxol-5-yl-4-pyridin-2-yl-1H-imidazol-2-yl)benzamide] results in decreased expression of LIM2 mRNA (PMID 27188386)
- [NOG protein co-treated with Panobinostat co-treated with dorsomorphin co-treated with 4-(5-benzo(1,3)dioxol-5-yl-4-pyridin-2-yl-1H-imidazol-2-yl)benzamide] results in decreased expression of LIMCH1 mRNA (PMID 27188386)
- (+)-JQ1 compound promotes the reaction [Panobinostat affects the expression of LIN28B mRNA] (PMID 26733615)
- (+)-JQ1 compound promotes the reaction [Panobinostat results in decreased expression of LIN28B protein] (PMID 26733615)
- Panobinostat promotes the reaction [(+)-JQ1 compound affects the expression of LIN28B mRNA] (PMID 26733615)
- Panobinostat promotes the reaction [(+)-JQ1 compound results in decreased expression of LIN28B protein] (PMID 26733615)
- [NOG protein co-treated with Panobinostat co-treated with dorsomorphin co-treated with 4-(5-benzo(1,3)dioxol-5-yl-4-pyridin-2-yl-1H-imidazol-2-yl)benzamide] results in increased expression of LINC00472 mRNA (PMID 27188386)
- [NOG protein co-treated with Panobinostat co-treated with dorsomorphin co-treated with 4-(5-benzo(1,3)dioxol-5-yl-4-pyridin-2-yl-1H-imidazol-2-yl)benzamide] results in increased expression of LINC00491 mRNA (PMID 27188386)
- [NOG protein co-treated with Panobinostat co-treated with dorsomorphin co-treated with 4-(5-benzo(1,3)dioxol-5-yl-4-pyridin-2-yl-1H-imidazol-2-yl)benzamide] results in decreased expression of LINC00515 mRNA (PMID 27188386)
- [NOG protein co-treated with Panobinostat co-treated with dorsomorphin co-treated with 4-(5-benzo(1,3)dioxol-5-yl-4-pyridin-2-yl-1H-imidazol-2-yl)benzamide] results in increased expression of LINC00698 mRNA (PMID 27188386)
- [NOG protein co-treated with Panobinostat co-treated with dorsomorphin co-treated with 4-(5-benzo(1,3)dioxol-5-yl-4-pyridin-2-yl-1H-imidazol-2-yl)benzamide] results in increased expression of LINC01003 mRNA (PMID 27188386)
- [Cisplatin co-treated with Panobinostat] affects the expression of LINCR mRNA (PMID 21791302)
- [NOG protein co-treated with Panobinostat co-treated with dorsomorphin co-treated with 4-(5-benzo(1,3)dioxol-5-yl-4-pyridin-2-yl-1H-imidazol-2-yl)benzamide] results in increased expression of LINGO2 mRNA (PMID 27188386)
- [NOG protein co-treated with Panobinostat co-treated with dorsomorphin co-treated with 4-(5-benzo(1,3)dioxol-5-yl-4-pyridin-2-yl-1H-imidazol-2-yl)benzamide] results in decreased expression of LIX1 mRNA (PMID 27188386)
- [NOG protein co-treated with Panobinostat co-treated with dorsomorphin co-treated with 4-(5-benzo(1,3)dioxol-5-yl-4-pyridin-2-yl-1H-imidazol-2-yl)benzamide] results in decreased expression of LMAN1 mRNA (PMID 27188386)
- [NOG protein co-treated with Panobinostat co-treated with dorsomorphin co-treated with 4-(5-benzo(1,3)dioxol-5-yl-4-pyridin-2-yl-1H-imidazol-2-yl)benzamide] results in decreased expression of LMO2 mRNA (PMID 27188386)
- [NOG protein co-treated with Panobinostat co-treated with dorsomorphin co-treated with 4-(5-benzo(1,3)dioxol-5-yl-4-pyridin-2-yl-1H-imidazol-2-yl)benzamide] results in decreased expression of LMO3 mRNA (PMID 27188386)
- [NOG protein co-treated with Panobinostat co-treated with dorsomorphin co-treated with 4-(5-benzo(1,3)dioxol-5-yl-4-pyridin-2-yl-1H-imidazol-2-yl)benzamide] results in increased expression of LMO7 mRNA (PMID 27188386)
- [NOG protein co-treated with Panobinostat co-treated with dorsomorphin co-treated with 4-(5-benzo(1,3)dioxol-5-yl-4-pyridin-2-yl-1H-imidazol-2-yl)benzamide] results in increased expression of LNX1 mRNA (PMID 27188386)
- [NOG protein co-treated with Panobinostat co-treated with dorsomorphin co-treated with 4-(5-benzo(1,3)dioxol-5-yl-4-pyridin-2-yl-1H-imidazol-2-yl)benzamide] results in increased expression of LPAR6 mRNA (PMID 27188386)
- [NOG protein co-treated with Panobinostat co-treated with dorsomorphin co-treated with 4-(5-benzo(1,3)dioxol-5-yl-4-pyridin-2-yl-1H-imidazol-2-yl)benzamide] results in decreased expression of LRIG1 mRNA (PMID 27188386)
- [NOG protein co-treated with Panobinostat co-treated with dorsomorphin co-treated with 4-(5-benzo(1,3)dioxol-5-yl-4-pyridin-2-yl-1H-imidazol-2-yl)benzamide] results in decreased expression of LRP12 mRNA (PMID 27188386)
- [NOG protein co-treated with Panobinostat co-treated with dorsomorphin co-treated with 4-(5-benzo(1,3)dioxol-5-yl-4-pyridin-2-yl-1H-imidazol-2-yl)benzamide] results in decreased expression of LRP2 mRNA (PMID 27188386)
- [NOG protein co-treated with Panobinostat co-treated with dorsomorphin co-treated with 4-(5-benzo(1,3)dioxol-5-yl-4-pyridin-2-yl-1H-imidazol-2-yl)benzamide] results in decreased expression of LRP8 mRNA (PMID 27188386)
- [NOG protein co-treated with Panobinostat co-treated with dorsomorphin co-treated with 4-(5-benzo(1,3)dioxol-5-yl-4-pyridin-2-yl-1H-imidazol-2-yl)benzamide] results in increased expression of LRRC17 mRNA (PMID 27188386)
- [NOG protein co-treated with Panobinostat co-treated with dorsomorphin co-treated with 4-(5-benzo(1,3)dioxol-5-yl-4-pyridin-2-yl-1H-imidazol-2-yl)benzamide] results in decreased expression of LRRC3B mRNA (PMID 27188386)
- [NOG protein co-treated with Panobinostat co-treated with dorsomorphin co-treated with 4-(5-benzo(1,3)dioxol-5-yl-4-pyridin-2-yl-1H-imidazol-2-yl)benzamide] results in decreased expression of LRRC55 mRNA (PMID 27188386)
- [NOG protein co-treated with Panobinostat co-treated with dorsomorphin co-treated with 4-(5-benzo(1,3)dioxol-5-yl-4-pyridin-2-yl-1H-imidazol-2-yl)benzamide] results in decreased expression of LRRC8B mRNA (PMID 27188386)
- [NOG protein co-treated with Panobinostat co-treated with dorsomorphin co-treated with 4-(5-benzo(1,3)dioxol-5-yl-4-pyridin-2-yl-1H-imidazol-2-yl)benzamide] results in increased expression of LRRC8E mRNA (PMID 27188386)
- [NOG protein co-treated with Panobinostat co-treated with dorsomorphin co-treated with 4-(5-benzo(1,3)dioxol-5-yl-4-pyridin-2-yl-1H-imidazol-2-yl)benzamide] results in increased expression of LRRFIP1 mRNA (PMID 27188386)
- (+)-JQ1 compound promotes the reaction [Panobinostat affects the expression of LRRN3 mRNA] (PMID 26733615)
- [NOG protein co-treated with Panobinostat co-treated with dorsomorphin co-treated with 4-(5-benzo(1,3)dioxol-5-yl-4-pyridin-2-yl-1H-imidazol-2-yl)benzamide] results in increased expression of LRRN3 mRNA (PMID 27188386)
- Panobinostat promotes the reaction [(+)-JQ1 compound affects the expression of LRRN3 mRNA] (PMID 26733615)
- [NOG protein co-treated with Panobinostat co-treated with dorsomorphin co-treated with 4-(5-benzo(1,3)dioxol-5-yl-4-pyridin-2-yl-1H-imidazol-2-yl)benzamide] results in increased expression of LRRN4 mRNA (PMID 27188386)
- (+)-JQ1 compound promotes the reaction [Panobinostat affects the expression of LRRTM1 mRNA] (PMID 26733615)
- [NOG protein co-treated with Panobinostat co-treated with dorsomorphin co-treated with 4-(5-benzo(1,3)dioxol-5-yl-4-pyridin-2-yl-1H-imidazol-2-yl)benzamide] results in increased expression of LRRTM1 mRNA (PMID 27188386)
- Panobinostat promotes the reaction [(+)-JQ1 compound affects the expression of LRRTM1 mRNA] (PMID 26733615)
- [NOG protein co-treated with Panobinostat co-treated with dorsomorphin co-treated with 4-(5-benzo(1,3)dioxol-5-yl-4-pyridin-2-yl-1H-imidazol-2-yl)benzamide] results in increased expression of LY75 mRNA (PMID 27188386)
- [NOG protein co-treated with Panobinostat co-treated with dorsomorphin co-treated with 4-(5-benzo(1,3)dioxol-5-yl-4-pyridin-2-yl-1H-imidazol-2-yl)benzamide] results in increased expression of LYN mRNA (PMID 27188386)
- [NOG protein co-treated with Panobinostat co-treated with dorsomorphin co-treated with 4-(5-benzo(1,3)dioxol-5-yl-4-pyridin-2-yl-1H-imidazol-2-yl)benzamide] results in increased expression of LYPD3 mRNA (PMID 27188386)
- [NOG protein co-treated with Panobinostat co-treated with dorsomorphin co-treated with 4-(5-benzo(1,3)dioxol-5-yl-4-pyridin-2-yl-1H-imidazol-2-yl)benzamide] results in increased expression of LYSMD2 mRNA (PMID 27188386)
- [NOG protein co-treated with Panobinostat co-treated with dorsomorphin co-treated with 4-(5-benzo(1,3)dioxol-5-yl-4-pyridin-2-yl-1H-imidazol-2-yl)benzamide] results in increased expression of LYZL6 mRNA (PMID 27188386)
- [NOG protein co-treated with Panobinostat co-treated with dorsomorphin co-treated with 4-(5-benzo(1,3)dioxol-5-yl-4-pyridin-2-yl-1H-imidazol-2-yl)benzamide] results in increased expression of LZTS1 mRNA (PMID 27188386)
- [NOG protein co-treated with Panobinostat co-treated with dorsomorphin co-treated with 4-(5-benzo(1,3)dioxol-5-yl-4-pyridin-2-yl-1H-imidazol-2-yl)benzamide] results in decreased expression of MAB21L2 mRNA (PMID 27188386)
- [NOG protein co-treated with Panobinostat co-treated with dorsomorphin co-treated with 4-(5-benzo(1,3)dioxol-5-yl-4-pyridin-2-yl-1H-imidazol-2-yl)benzamide] results in increased expression of MACC1 mRNA (PMID 27188386)
- [NOG protein co-treated with Panobinostat co-treated with dorsomorphin co-treated with 4-(5-benzo(1,3)dioxol-5-yl-4-pyridin-2-yl-1H-imidazol-2-yl)benzamide] results in decreased expression of MACROD2 mRNA (PMID 27188386)
- [NOG protein co-treated with Panobinostat co-treated with dorsomorphin co-treated with 4-(5-benzo(1,3)dioxol-5-yl-4-pyridin-2-yl-1H-imidazol-2-yl)benzamide] results in decreased expression of MACROH2A1 mRNA (PMID 27188386)
- [NOG protein co-treated with Panobinostat co-treated with dorsomorphin co-treated with 4-(5-benzo(1,3)dioxol-5-yl-4-pyridin-2-yl-1H-imidazol-2-yl)benzamide] results in increased expression of MAGI2 mRNA (PMID 27188386)
- [NOG protein co-treated with Panobinostat co-treated with dorsomorphin co-treated with 4-(5-benzo(1,3)dioxol-5-yl-4-pyridin-2-yl-1H-imidazol-2-yl)benzamide] results in decreased expression of MAK mRNA (PMID 27188386)
- [NOG protein co-treated with Panobinostat co-treated with dorsomorphin co-treated with 4-(5-benzo(1,3)dioxol-5-yl-4-pyridin-2-yl-1H-imidazol-2-yl)benzamide] results in increased expression of MAN1A1 mRNA (PMID 27188386)
- [NOG protein co-treated with Panobinostat co-treated with dorsomorphin co-treated with 4-(5-benzo(1,3)dioxol-5-yl-4-pyridin-2-yl-1H-imidazol-2-yl)benzamide] results in increased expression of MANEAL mRNA (PMID 27188386)
- [NOG protein co-treated with Panobinostat co-treated with dorsomorphin co-treated with 4-(5-benzo(1,3)dioxol-5-yl-4-pyridin-2-yl-1H-imidazol-2-yl)benzamide] results in increased expression of MAP1LC3C mRNA (PMID 27188386)
- [NOG protein co-treated with Panobinostat co-treated with dorsomorphin co-treated with 4-(5-benzo(1,3)dioxol-5-yl-4-pyridin-2-yl-1H-imidazol-2-yl)benzamide] results in increased expression of MAP2 mRNA (PMID 27188386)
- [NOG protein co-treated with Panobinostat co-treated with dorsomorphin co-treated with 4-(5-benzo(1,3)dioxol-5-yl-4-pyridin-2-yl-1H-imidazol-2-yl)benzamide] results in decreased expression of MAP2K6 mRNA (PMID 27188386)
- [NOG protein co-treated with Panobinostat co-treated with dorsomorphin co-treated with 4-(5-benzo(1,3)dioxol-5-yl-4-pyridin-2-yl-1H-imidazol-2-yl)benzamide] results in decreased expression of MAP6 mRNA (PMID 27188386)
- [NOG protein co-treated with Panobinostat co-treated with dorsomorphin co-treated with 4-(5-benzo(1,3)dioxol-5-yl-4-pyridin-2-yl-1H-imidazol-2-yl)benzamide] results in decreased expression of MAP7D2 mRNA (PMID 27188386)
- [Bortezomib co-treated with Panobinostat] results in decreased activity of MAPK1 protein (PMID 18445700)
- [NOG protein co-treated with Panobinostat co-treated with dorsomorphin co-treated with 4-(5-benzo(1,3)dioxol-5-yl-4-pyridin-2-yl-1H-imidazol-2-yl)benzamide] results in decreased expression of MAPK10 mRNA (PMID 27188386)
- [NOG protein co-treated with Panobinostat co-treated with dorsomorphin co-treated with 4-(5-benzo(1,3)dioxol-5-yl-4-pyridin-2-yl-1H-imidazol-2-yl)benzamide] results in increased expression of MAPK13 mRNA (PMID 27188386)
- [Bortezomib co-treated with Panobinostat] results in decreased activity of MAPK3 protein (PMID 18445700)
- [Cisplatin co-treated with Panobinostat] affects the expression of MAT1A mRNA (PMID 21791302)
- [NOG protein co-treated with Panobinostat co-treated with dorsomorphin co-treated with 4-(5-benzo(1,3)dioxol-5-yl-4-pyridin-2-yl-1H-imidazol-2-yl)benzamide] results in increased expression of MBNL3 mRNA (PMID 27188386)
